GMP biosynthesis in Burkholderia mallei (strain ATCC 23344)

Class: Purine metabolism

Sub-pathway: GMP from XMP (L-Gln route)
Step 1 of 1: GMP synthase [glutamine-hydrolyzing], gene guaA (BMA1522), UniProt Q62JF6, EC 6.3.5.2
  XMP + L-glutamine + ATP + H2O = GMP + L-glutamate + AMP + diphosphate + 2 H(+) [RHEA:11680]
  Function: Catalyzes the synthesis of GMP from XMP.
  Evidence for the pathway: by sequence model
